Pathway figure: Hypothetical mechanism of action of eugenol
Paper: Large-Scale Comparative Analysis of Eugenol-Induced/Repressed Genes Expression in Aspergillus flavus Using RNA-seq. Cong Lv, et al. Front Microbiol. 2018;9:1116. PMC5988903, Figure 3

Caption: Hypothetical mechanism of action of eugenol. Eugenol perturbs cellular signaling pathway by modulating GPCRs and oxylipins expression levels. Simultaneously, decreased levels of veA might make fungus less tolerant to oxidative stress response which could trigger an activation of several genes involved in the stress signaling pathway such as stress response transcription factor srrA, C2H2 transcription factor msnA, and down-regulate bZIP transcription factor ap-1. Final targets of these modulators correspond to fugal antioxidant system consisting in genes coding for catalasess and superoxide dismutase defenses. The down regulation of genes belonging to the AFB1 cluster may then be a final sequence of the repressive modulation caused by the over expression of OSR transcription factors. Dysregulation of ribosome biogenesis prevents the biosynthesis of Nor-1, Ver-1, and OmtA, and the aflatoxisomes from performing their normal function in aflatoxin formation. For conidiophores development, the growth signaling from the activated fadA and sfaD should be improved by flbA. Upon the activation of them, flbA causes asexual development by the activation of the brlA gene and repression of esdC gene. Up- or down-regulation of gene upon eugenol addition is represented by red and green arrow. PKs, protein kenase; TF, transcription factor.
